# Osteoblast: TGF beta
Organism: Homo sapiens
SIGNOR pathway: SIGNOR-OsteoTGFB

Transforming Growth Factors (TGFs) play opposite roles in osteogenic differentiation. SMAD-dependent pathway inhibits osteogenesis whereas SMAD-independent pathway (a MAPK signal transduction) activates osteogenic transcription factors, such as RUNX2, DLX5 and SP7, starting osteoblast differentiation.

Causal relations, from stimulus to outcome:
- TGFB1 (Transforming growth factor beta-1 proprotein) up-regulates the activity of TGFB1 by binding.
  Evidence (PMID 16885528; Homo sapiens): The active form of TGF-beta is a dimer stabilized by hydrophobic interactions and usually further strengthened by an intersubunit disulfide bridge.
- TGFB1 up-regulates TGFBR1 by binding.
  Evidence (PMID 26194464; Homo sapiens): TGF-b ligands bind to TGF-b type II receptor (TbRII), which transphosphorylates and activates TGF-b type I receptor (TbRI).
- TGFB1 represses the expression of RUNX2 by transcriptional regulation (indirect).
  Evidence (PMID 11331591; Homo sapiens): Tgf-b caused a 50% reduction of cbfa1 mrna.
- TGFB1 up-regulates the activity of TGFBR1 by binding.
  Evidence (PMID 22326956; Homo sapiens): TGF-beta signaling mediates a wide range of biological activities in development and disease. TGF-beta ligands signal through heterodimeric type I and type II receptors (TGF-beta receptor type I [TbetaRI, also known as ALK5 and TGFBR1] and TbetaRII) that are members of the serine/threonine kinase family.
  Evidence (PMID 22703233; Homo sapiens): TGFbeta signals are transmitted via a cell surface receptor complex consisting of the TGFbeta type I receptor (TbetaRI) and TGFbeta type II receptor (TbetaRII). To initiate signal transduction, TGFbeta binds to TbetaRII, which in turn recruits TbetaRI, leading to the formation of a tetrameric receptor complex.
  Evidence (PMID 22326956; Homo sapiens): In Tgfbr2fl/fl control MEPM cells, radioactive TGF-β2 ligands (12.5 kDa) bind to TβRI (53 kDa), TβRII (70 kDa), and TβRIII (100–200 kDa, highly glycosylated molecule) and form the ligand-receptor complexes of TβRI::TGF-β2 (65.5 kDa), TβRII::TGF-β2 (82.5 kDa), and TβRIII::TGF-β2 (112.5–212.5 kDa)
- TGFB1 up-regulates TGFBR2 by binding.
  Evidence (PMID 26194464; Homo sapiens): TGF-b ligands bind to TGF-b type II receptor (TbRII), which transphosphorylates and activates TGF-b type I receptor (TbRI).
- TGFB1 up-regulates the activity of TGFBR2 by binding.
  Evidence (PMID 1310899; Chlorocebus aethiops, COS cell): A cdna encoding the tgf-beta type ii receptor protein has been isolated by an expression cloning strategy. The cloned cdna, when transfected into cos cells, leads to overexpression of an approximately 80 kd protein that specifically binds radioiodinated tgf-beta 1. Excess tgf-beta 1 competes for binding of radioiodinated tgf-beta 1 in a dose-dependent manner and is more effective than tgf-beta 2.
- TGFBR1 (TGF-beta receptor type-1) up-regulates the activity of TRAF6 by binding.
  Evidence (PMID 18758450; Homo sapiens, HEK-293T cell): Here we report that the ubiquitin ligase (e3) traf6 interacts with a consensus motif present in tbetari. The tbetari-traf6 interaction is required for tgf-beta-induced autoubiquitylation of traf6 and subsequent activation of the tak1-p38/jnk pathway, which leads to apoptosis.
  Evidence (PMID 18922473; Homo sapiens, HEK-293 cell): We report here that TRAF6 is specifically required for the Smad-independent activation of JNK and p38 and its carboxyl TRAF homology domain physically interacts with TGF-² receptors
- TGFBR1 up-regulates the activity of SMAD3 by phosphorylation at Ser423 (SPSIRCSsVS), Ser425 (SIRCSSVs).
  Evidence (PMID 19458083; Mus musculus, Mv1Lu cell, C2C12 cell): A major event leading to smad3 activation is the tgf-beta-induced, tbetari-mediated phosphorylation at two c-terminal serine residues, ser-423 and ser-425, which triggers dissociation of smad3 from its receptors to form a complex with smad4 and accumulate in the nucleus
  Evidence (PMID 19458083; Mus musculus, Mv1Lu cell, C2C12 cell): A major event leading to Smad3 activation is the TGF-beta-induced, TbetaRI-mediated phosphorylation at two C-terminal serine residues, Ser-423 and Ser-425, which triggers dissociation of Smad3 from its receptors to form a complex with Smad4 and accumulate in the nucleus
  Evidence (PMID 19701891; Homo sapiens): The binding of TGF‐β1 to its receptor complex activates the intracellular kinase domain of TGF‐βRII, which leads to the phosphorylation and activation of Smad2, Smad3 and Smad4 as well as non‐Smad proteins (Smad‐independent pathway)
- TGFBR2 (TGF-beta receptor type-2) up-regulates the activity of TGFBR2 by phosphorylation at Tyr259 (KGRFAEVyKAKLKQN), Tyr336 (AKGNLQEyLTRHVIS), Tyr424 (GQVGTARyMAPEVLE), Ser213 (TRKLMEFsEHCAIIL), Ser409 (LRLDPTLsVDDLANS).
  Evidence (PMID 9169454; in vitro): Tryptic mapping and amino acid sequencing of in vitro autophosphorylated type ii receptor cytoplasmic domain allowed the localization of the sites of tyrosine phosphorylation to positions 259, 336, and 424. Replacement of all three tyrosines with phenylalanines strongly inhibited the kinase activity of the receptor, suggesting that tyrosine autophosphorylation may play an autoregulatory role for the kinase activity of this receptor.
  Evidence (PMID 9155023; Homo sapiens, HEK-293T cell): Here we show that TbetaRII kinase is regulated intricately by autophosphorylation on at least three serine residues. Ser213, in the membrane-proximal segment outside the kinase domain, undergoes intra-molecular autophosphorylation which is essential for the activation of TbetaRII kinase activity, activation of TbetaRI and TGF-beta-induced growth inhibition.
  Evidence (PMID 9155023; Homo sapiens, HEP-3B cell): Ser213, in the membrane-proximal segment outside the kinase domain, undergoes intra-molecular autophosphorylation which is essential for the activation of TbetaRII kinase activity, activation of TbetaRI and TGF-beta-induced growth inhibition. In contrast, phosphorylation of Ser409 and Ser416, located in a segment corresponding to the substrate recognition T-loop region in a three-dimensional structural model of protein kinases, is enhanced by receptor dimerization and can occur via an intermolecular mechanism. Phosphorylation of Ser409 is essential for TbetaRII kinase signaling, while phosphorylation of Ser416 inhibits receptor function.
- TGFBR2 up-regulates the activity of TGFBR1 by phosphorylation at Ser172 (SLDRPFIsEGTTLKD), Thr176 (PFISEGTtLKDLIYD), Thr200 (LPLLVQRtIARTIVL), Thr204 (VQRTIARtIVLQESI).
  Evidence (PMID 8576253; Homo sapiens): Recent studies have revealed that upon TGF-beta binding several serine and threonine residues in the GS domain of TGF-beta type I receptor (T beta R-I) are phosphorylated by TGF-beta type II receptor (T beta R-II) and that the phosphorylation of GS domain is essential for TGF-beta signalingThese observations indicate that serine 172 and threonine 176 of T beta R-I are dispensable for extracellular matrix protein production but essential to the growth inhibition by TGF-beta
  Evidence (PMID 8576253; in vitro): From our present data, it is not easy to deduce the mechanistic significance of serine 172 and threonine 176 of TβR-I in TGF-β signaling. Although it was reported that TGF-β-induced phosphorylation of these residues was not detected in vivo(22), it is still possible that TβR-II may phosphorylate these residues as minor phosphorylation site(s).
  Evidence (PMID 7774578; Neogale vison): The TGF-beta type II receptor (T beta R-II) is a transmembrane serine/threonine kinase that, upon ligand binding, recruits and phosphorylates a second transmembrane kinase, T beta R-I, as a requirement for signal transduction. In contrast to the relatively innocuous nature of single site mutations in the ttsgsgsg sequence, mutation of thr200 or 204 to valine causes marked losses in ligand-induced phosphorylation and signaling.
  Evidence (PMID 7774578; Neogale vison): The tgf-beta type ii receptor (t beta r-ii) is a transmembrane serine/threonine kinase that, upon ligand binding, recruits and phosphorylates a second transmembrane kinase, t beta r-i, as a requirement for signal transduction. In contrast to the relatively innocuous nature of single site mutations in the ttsgsgsg sequence, mutation of thr200 or 204 to valine causes marked losses in ligand-induced phosphorylation and signaling.
- TGFBR2 up-regulates TGFBR1 by phosphorylation.
  Evidence (PMID 26194464; Homo sapiens): TGF-b ligands bind to TGF-b type II receptor (TbRII), which transphosphorylates and activates TGF-b type I receptor (TbRI).
- TGFBR2 down-regulates the activity of TGFBR2 by phosphorylation at Ser416 (SVDDLANsGQVGTAR); regulator modified by phosphorylation:Ser213.
  Evidence (PMID 9155023; Homo sapiens, HEP-3B cell): Ser213, in the membrane-proximal segment outside the kinase domain, undergoes intra-molecular autophosphorylation which is essential for the activation of TbetaRII kinase activity, activation of TbetaRI and TGF-beta-induced growth inhibition. In contrast, phosphorylation of Ser409 and Ser416, located in a segment corresponding to the substrate recognition T-loop region in a three-dimensional structural model of protein kinases, is enhanced by receptor dimerization and can occur via an intermolecular mechanism. Phosphorylation of Ser409 is essential for TbetaRII kinase signaling, while phosphorylation of Ser416 inhibits receptor function.
  Evidence (PMID 9155023; Homo sapiens): Tbetarii kinase is regulated intricately by autophosphorylation on at least three serine residues. Phosphorylation of ser416 inhibits receptor function.
- RUNX2 (Runt-related transcription factor 2) increases the expression of RUNX2 by transcriptional regulation (indirect).
  Evidence (PMID 11331591; Mus musculus): Together, these results suggest that the inhibition of cbfa1 transcription by TGF-_ requires both the presence of CBFA1 and CBFA1 binding to the cbfa1 promoter.
- RUNX2 up-regulates SP7 by transcriptional regulation (indirect).
  Evidence (PMID 16574347; Mus musculus): Osx promoter activity was up-regulated by 2 fold after Runx2 over-expression in ATDC5 cells. Osx Is Phosphorylated by p38 at Ser-73 and Ser-77
- RUNX2 up-regulates Osteoblast_differentiation (phenotype) (indirect).
  Evidence (PMID 9182762; Mus musculus): Osf2/cbfa1 as an osteoblast-specific transcription factor and as a regulator of osteoblast differentiation
- SMAD3 (SMAD family member 3) down-regulates the activity of RUNX2 by binding.
  Evidence (PMID 11331591; Homo sapiens, HEK-293 cell): Tgf-beta inhibited the expression of the cbfa1 and osteocalcin genes, whose expression is controlled by cbfa1 in osteoblast-like cell lines. This inhibition was mediated by smad3, which interacts physically with cbfa1 and represses its transcriptional activity at the cbfa1-binding ose2 promoter sequence.
- SMAD3 up-regulates the activity of SMAD3 by binding.
  Evidence (PMID 9670020; Chlorocebus aethiops): Smad2 and Smad3 form homo-oligomers upon phosphorylation by the constitutively active TGF-beta type I receptor, and this oligomerization does not require Smad4
- SP7 (Transcription factor Sp7) up-regulates Osteoblast_differentiation (phenotype) (indirect).
  Evidence (PMID 11792318; Mus musculus): Our results established that the novel transcription factor Osx is required for osteoblast differentiation and hence for bone formation.
- TRAF6 (TNF receptor-associated factor 6) up-regulates the activity of TRAF6 by ubiquitination.
  Evidence (PMID 18758450; Homo sapiens): Here we report that the ubiquitin ligase (e3) traf6 interacts with a consensus motif present in tbetari. The tbetari-traf6 interaction is required for tgf-beta-induced autoubiquitylation of traf6 and subsequent activation of the tak1-p38/jnk pathway, which leads to apoptosis.
  Evidence (PMID 17135271; Homo sapiens, HEK-293 cell): These data establish a signaling cascade in which regulated site-specific Lys-63-linked TRAF6 auto-ubiquitination is the critical upstream mediator of IKK.
- TRAF6 up-regulates the activity of MAP3K7 by ubiquitination at Lys34 (NFEEIDYkEIEVEEV).
  Evidence (PMID 18758450; Homo sapiens): Intriguingly, TGF-beta-induced TRAF6-mediated Lys 63-linked polyubiquitylation of TAK1 Lys 34 correlates with TAK1 activation. Our data show that TGF-beta specifically activates TAK1 through interaction of TbetaRI with TRAF6, whereas activation of Smad2 is not dependent on TRAF6.
- MAP3K7 (Mitogen-activated protein kinase kinase kinase 7) up-regulates the activity of MAP3K7 by phosphorylation at Ser192 (HMTNNKGsAAWMAPE), Thr178 (LKICDFGtACDIQTH), Thr184 (GTACDIQtHMTNNKG), Thr187 (CDIQTHMtNNKGSAA).
  Evidence (PMID 10702308; Homo sapiens): A mutant of TAK1 that lacks kinase activity is not phosphorylated either following IL-1 treatment or when coexpressed with TAB1, indicating that TAK1 phosphorylation is due to autophosphorylation. Furthermore, mutation to alanine of a conserved serine residue (Ser-192) in the activation loop between kinase domains VII and VIII abolishes both phosphorylation and activation of TAK1. These results suggest that IL-1 and ectopic expression of TAB1 both activate TAK1 via autophosphorylation of Ser-192.
  Evidence (PMID 20538596; in vitro): Analyses of phosphorylation site mutants of the activation segment indicate that autophosphorylation of Ser-192 precedes TAB1 phosphorylation and is followed by sequential phosphorylation of Thr-178, Thr-187, and finally Thr-184. Finally, we present a model for the chronological order of events governing TAB1-induced TAK1 autoactivation.
- MAP3K7 up-regulates the activity of MAP2K3 by phosphorylation.
  Evidence (PMID 21902831; Homo sapiens, myoblast): TAK1 can phosphorylate and activate MAP kinase kinase 3/6 (MKK3/6), and numerous studies have demonstrated a requirement for MKK3/6 activity in the initiation of myoblast differentiation, again in a p38-dependent manner.
  Evidence (PMID 17299140; Mus musculus): Taken together, our data indicate that TAK1 and TAB1 play a pivotal role as upstream signal transducers activating the MKK3-p38 MAPK signaling cascade that leads to the induction of type I collagen expression by TGF-beta(1). In addition, our findings also suggest that TAK1 has a novel function in regulation of the steady-state protein levels of MKK3 and p38 MAPK.
- MAP3K7 up-regulates the activity of MAP2K6 by phosphorylation.
  Evidence (PMID 11460167; Homo sapiens): The activity of tak1 to phosphorylate mkk6, which activates the jnk-p38 kinase pathway, is directly regulated by k63-linked polyubiquitination
  Evidence (PMID 21902831; Homo sapiens): Tak1 can phosphorylate and activate map kinase kinase 3/6 (mkk3/6), and numerous studies have demonstrated a requirement for mkk3/6 activity in the initiation of myoblast differentiation, again in a p38-dependent manner.
- MAP2K3 (Dual specificity mitogen-activated protein kinase kinase 3) up-regulates the activity of MAPK14 by phosphorylation at Tyr182 (TDDEMTGyVATRWYR), Thr180 (RHTDDEMtGYVATRW).
  Evidence (PMID 8622669; Homo sapiens): Mkk3 is a protein kinase that phosphorylates and activates p38 map kinase but does not phosphorylate the related jnk or erk map kinases.
  Evidence (PMID 7839144; Chlorocebus aethiops): Two human MAP kinase kinases (MKK3 and MKK4) were cloned that phosphorylate and activate p38 MAP kinase.
  Evidence (PMID 8622669; Homo sapiens): Mkk3 is a protein kinase that phosphorylates and activates p38 map kinase but does not phosphorylate the related jnk or erk map kinases. MKK3 is therefore a specific activator of p38 MAP kinase that is independent of the JNK and ERK signaling pathways.
  Evidence (PMID 7535770; Homo sapiens, neutrophil, macrophage, monocyte): Recently, two map kinase kinases (mkk3 and mkk4) that activate p38 map kinase have been identified. the mechanism of p38 activation is mediated by dual phosphorylation on thr-180 and tyr-182.
- MAP2K6 (Dual specificity mitogen-activated protein kinase kinase 6) up-regulates the activity of MAP2K6 by phosphorylation.
  Evidence (PMID 10347227; Homo sapiens, HEK-293 cell): However, the autocatalytic activities of both mkk6 and mkk7 were enhanced by their coexpression with either mekk3 or mekk2.
- MAP2K6 up-regulates the activity of MAPK14 by phosphorylation at Tyr182 (TDDEMTGyVATRWYR), Thr180 (RHTDDEMtGYVATRW).
  Evidence (PMID 8974401; Homo sapiens, COS-7 cell): A MAP kinase kinase kinase (MAPKKK), termed ASK1, was identified that activated two different subgroups of MAP kinase kinases (MAPKK), SEK1 (or MKK4) and MKK3/MAPKK6 (or MKK6), which in turn activated stress-activated protein kinase (SAPK, also known as JNK; c-Jun amino-terminal kinase) and p38 subgroups of MAP kinases, respectively.
  Evidence (PMID 8622669; Chlorocebus aethiops): These data indicate that mkk6 phosphorylates p38 map kinase on thr-180 and tyr-182, the sites of phosphorylation that activate p38 map kinase
  Evidence (PMID 10480932; Homo sapiens): We have found that p38 mitogen-activated protein kinase, and its direct activator MKK6 are rapidly activated in response to TGF-beta.
  Evidence (PMID 20551513; Homo sapiens): Expression of a constitutively active mutant of MKK6 (MKK6-glu) (39), but not a kinase-inactive mutant of MKK6 (MKK6-K82A) (39), strongly promoted human MSC differentiation to osteoblasts as shown by increased ALP activity and extracellular matrix mineralization (Figure 4E). Furthermore, MKK6-glu–expressing osteoblasts were treated with inhibitors of p38, JNK, and MEK (Figure 4F). Only treatment with the p38 inhibitor SB203580 blocked the effects of MKK6-glu.
- MAPK14 (Mitogen-activated protein kinase 14) up-regulates the activity of RUNX2 by phosphorylation.
  Evidence (PMID 20551513; Mus musculus): Mechanistic analysis revealed that the TAK1–MKK3/6–p38 MAPK axis phosphorylated Runx2, promoting its association with the coactivator CREB-binding protein (CBP), which was required to regulate osteoblast genetic programs. These findings reveal an in vivo function for p38β and establish that MAPK signaling is essential for bone formation in vivo.
- MAPK14 up-regulates the activity of SMAD3 by phosphorylation at Ser204 (NHSMDAGsPNLSPNP), Ser208 (DAGSPNLsPNPMSPA).
  Evidence (PMID 14512875; Rattus norvegicus): P38 mapk mediates fibrogenic signal through smad3 phosphorylation in rat myofibroblasts. the phosphorylation promoted hetero-complex formation and nuclear translocation of smad3 and smad4.
  Evidence (PMID 15520018; Homo sapiens, MCF-10A cell): Smad3 was phosphorylated at both Ser203 and Ser207 in untreated MCF10CA1h cells and the p38 and ROCK inhibitors each down-regulated phosphorylation at these sites. we demonstrate that phosphorylation at Ser203 and Ser207 residues is required for the full transactivation potential of Smad3, and that these residues are targets of the p38 and Rho/ROCK pathways.
- MAPK14 up-regulates the activity of SP7 by phosphorylation.
  Evidence (PMID 20682789; Mus musculus): We therefore propose that Osterix binds to Sp1 sequences on target gene promoters and that its phosphorylation by p38 enhances recruitment of coactivators to form transcriptionally active complexes
- MAPK14 up-regulates the activity of DLX5 by phosphorylation at Ser34 (MHHPSQEsPTLPESS).
  Evidence (PMID 18056716; Mus musculus): We show that Dlx5 is a novel substrate for p38 MAPK in vitro and in vivo and that Ser-34 and Ser-217 are the sites phosphorylated by p38
- DLX5 (Homeobox protein DLX-5) increases the expression of RUNX2 by transcriptional regulation (indirect).
  Evidence (PMID 22298955; Homo sapiens): Dlx5 can drive runx2 expression and osteogenic differentiation in developing cranial suture mesenchyme , indicat-ing that dlx5 can work as an upstream gene of runx2.
  Evidence (PMID 17335796; Homo sapiens): Dlx5 can drive runx2 expression and osteogenic differentiation in developing cranial suture mesenchyme.
- DLX5 up-regulates Osteoblast_differentiation (phenotype) (indirect).
  Evidence (PMID 12000792; Mus musculus): In conclusion, Dlx5 and Dlx6 are dynamic regulators of mammalian development, which are absolutely required for proper craniofacial and skeletal development and which display overlapping genetic functions in all tissues in which they are expressed. In addition, they appear to act as essential regulators of chondrogenesis and osteogenesis.

Genes: DLX5, MAP2K3, MAP2K6, MAP3K7, MAPK14, RUNX2, SMAD3, SP7, TGFB1, TGFBR1, TGFBR2, TRAF6